Protein: Mob1b (MOB kinase activator 1B)
Species: Mus musculus
Database: PhosphoSitePlus regulatory sites
Protein type: Activator; Protein kinase, regulatory subunit
UniProt: Q8BPB0

Modified sites with a known effect (2):
- T12 phosphorylation: FGSRSSKtFKPKKNI | function: activity, induced; molecular association, regulation; protein conformation | protein binding: LATS1 (induced) | PMID 27335147
- T35 phosphorylation: LLKHAEAtLGSGNLR | domain Mob1_phocein | function: activity, induced; molecular association, regulation; protein conformation | protein binding: LATS1 (induced) | PMID 27335147
